1,4-dihydroxy-2-naphthoyl-CoA synthase (EC 4.1.3.36): catalytic mechanism

Naphthoate synthase (MenB, also known as 1,4-dihydroxy-2-naphthoyl-CoA synthase) is involved in the synthesis of 1,4-dihydroxy-2-naphthoate, a branch point metabolite leading to the biosynthesis of menaquinone (vitamin K2, in bacteria), phylloquinone (vitamin K1 in plants), and many plant pigments. The coenzyme A group is subsequently removed from the product by 1,4-dihydroxy-2-naphthoyl-CoA hydrolase (EC:3.1.2.28). It is a member of the crotonase superfamily.
Reference protein: 1,4-dihydroxy-2-naphthoyl-CoA synthase, menB (P9WNP5) of Mycobacterium tuberculosis (strain ATCC 25618 / H37Rv)
Reaction: hydron (CHEBI:15378) + 4-(2-carboxyphenyl)-4-oxobutanoyl-CoA(5-) (CHEBI:57364) => water (CHEBI:15377) + 1,4-dihydroxy-2-naphthoyl-CoA(4-) (CHEBI:58897)

Mechanism proposal 1 (rating 3 of 3): The C7 carboxylate group abstracts the pro-2S proton. The resulting enolate oxyanion is stabilised in the oxyanion hole formed by the backbone amides of Gly105 and Gly161. The intramolecular proton transfer in the previous step increases the electrophilicity of the protonated carboxylate, allowing the attack of a C=C bond to the C atom of the carboxylate. The C7 tetrahedral intermediate formed is stabilised by oxyanion hole formed by the two Tyr residues. The tetrahedral oxyanion intermediate, aided by surrounding hydrogen bond network, collapses through an internal elimination producing a molecule of water. The intermediate tautomerises to produce 1,4-dihydroxy-2-napthoyl-CoA with the aid of Asp185 and Ser190. Inferred step to return the enzyme to its native state, involving reprotonation of Tyr287' by a hydronium ion
Step 1. Tyr115 and Tyr287' play a central role in orientating the OSB C7 carboxylate group so that it can abstract the pro-2S proton. The resulting enolate oxyanion is stabilised in the oxyanion hole formed by the backbone amides of Gly105 and Gly161 [PMID:21830810].
Step 2. The intramolecular proton transfer in the previous step increases the electrophilicity of the protonated carboxylate, allowing the attack of a C=C bond to the C atom of the carboxylate. The C7 tetrahedral intermediate formed is stabilised by oxyanion hole formed by the two Tyr residues [PMID:21830810].
Step 3. The tetrahedral oxyanion intermediate, aided by surrounding hydrogen bond network, collapses through an internal elimination producing a molecule of water
Step 4. The intermediate tautomerises to produce 1,4-dihydroxy-2-napthoyl-CoA with the aid of Asp185 and Ser190
Step 5. Inferred step to return the enzyme to its native state, involving reprotonation of Tyr287' by a hydronium ion
Chemical components: intermediate terminated, inferred reaction step, overall product formed, keto-enol tautomerisation, native state of enzyme regenerated, unimolecular elimination by the conjugate base, intramolecular electrophilic addition, intermediate collapse, assisted keto-enol tautomerisation, overall reactant used, intermediate formation, proton transfer
References: Mechanism of the Intramolecular Claisen Condensation Reaction Catalyzed by MenB, a Crotonase Superfamily Member (PMID:21830810); Crystal Structure of Mycobacterium tuberculosis MenB, a Key Enzyme in Vitamin K2 Biosynthesis (PMID:12909628); The crotonase superfamily: divergently related enzymes that catalyze different reactions involving acyl coenzyme a thioesters. (PMID:11263873); doi:10.1007/s11426-011-4448-y; Structural basis of the induced-fit mechanism of 1,4-dihydroxy-2-naphthoyl coenzyme A synthase from the crotonase fold superfamily. (PMID:23658663)

Catalytic residues:
- Tyr287 (Tyr287 in PDB 1q51 chain D, CATH 1.10.12.10): electrostatic stabiliser, hydrogen bond acceptor, hydrogen bond donor, polar interaction, proton acceptor, proton donor, steric role
- Gly105 (Gly105 in PDB 1q51 chain A, CATH 3.90.226.10), main-N: electrostatic stabiliser, hydrogen bond donor
- Gly161 (Gly161 in PDB 1q51 chain A, CATH 3.90.226.10), main-N: electrostatic stabiliser, hydrogen bond donor
- Tyr115 (Tyr115 in PDB 1q51 chain A, CATH 3.90.226.10): electrostatic stabiliser, hydrogen bond donor, steric role
- Asp185 (Asp185 in PDB 1q51 chain A, CATH 3.90.226.10): activator
- Ser190 (Ser190 in PDB 1q51 chain A, CATH 3.90.226.10): activator
